MIBiG BGC0002868: Lenziamide A

Organism: Streptomyces sp. PC5 (NCBI taxon 1931)
Biosynthetic class: NRPS, Type I (thioesterases lnzpD (Type I); release by macrolactamization [doi:10.1021/jacs.3c04699])
Locus: OR050662.1, positions 1-58983. Evidence linking the locus to the compound: Homology-based prediction [doi:10.1021/jacs.3c04699]
Annotation: completeness complete, quality questionable, entry pending.

Compounds
Lenziamide A: C57H87N11O11, 1101.6587 Da; SMILES CN(C([C@@H](NC([C@H](C(C)C)N(C(CCNC([C@@H](N1C)C)=O)=O)C)=O)C)=O)[C@@H](CC2=CC=CC=C2)C(N[C@@H](CC(C)C)C(N(C)[C@@H](CO)C(N3[C@H](C(N([C@H](C(N[C@@H]([C@@H](C)CC)C1=O)=O)CC4=CC=CC=C4)C)=O)CCCN3)=O)=O)=O; bioactivity: Cytotoxicity (tested, not observed); structure evidence: MS/MS [doi:10.1021/jacs.3c04699]; Other (Marfey’s Analysis) [doi:10.1021/jacs.3c04699]

Genes, in cluster order
orf1 (WMP36085.1; 222 aa, - strand): ABC transporter
orf2 (WMP36086.1; 300 aa, - strand): ABC transporter. predicted role: transport
orf3 (WMP36087.1; 224 aa, - strand): AIM24 family protein
orf4 (WMP36088.1; 249 aa, + strand): peptidyl-tRNA hydrolase
orf9 (WMP36089.1; 70 aa, - strand): MbtH family protein. predicted role: biosynthetic, additional
orf10 (WMP36090.1; 256 aa, - strand): thioesterase. predicted role: biosynthetic, additional; domain order Thioesterase
orf11 (WMP36091.1; 334 aa, + strand): ParB N-terminal domain-containing protein
lnzpA (WMP36092.1; 135 aa, - strand): aspartate 1-decarboxylase
lnzpB (WMP36093.1; 252 aa, - strand): N-N bond formation enzyme (KztT). predicted role: biosynthetic, additional; domains KtzT
lnzpC (WMP36094.1; 452 aa, - strand): L-ornithine N-hydroxylase (KtzI). predicted role: biosynthetic, additional; domains Orn_monoox
lnzpD (WMP36095.1; 12353 aa, + strand): Lenziamides core NRPS. predicted role: biosynthetic; domain order AMP-binding - PCP - Condensation_LCL - AMP-binding - nMT - PCP - Condensation_LCL - AMP-binding - PCP - Condensation_LCL - AMP-binding - nMT - PCP - Condensation_LCL - AMP-binding - PCP - Condensation_LCL - AMP-binding - nMT - PCP - Condensation_LCL - AMP-binding - PCP - Condensation_LCL - AMP-binding - nMT - PCP - Condensation_LCL - AMP-binding - PCP - Condensation_LCL - AMP-binding - nMT - PCP - Thioesterase
orf12 (WMP36096.1; 249 aa, + strand): DUF4142 domain-containing protein
orf13 (WMP36097.1; 442 aa, + strand): DUF692 domain-containing protein. predicted role: biosynthetic; domains DUF692
orf14 (WMP36098.1; 351 aa, + strand): TIGR04222 domain-containing membrane protein
orf15 (WMP36099.1; 520 aa, + strand): alpha/beta hydrolase. predicted role: biosynthetic, additional; domains PF00561
orf16 (WMP36100.1; 242 aa, - strand): chlorite dismutase family protein
orf17 (WMP36101.1; 487 aa, - strand): protoporphyrinogen oxidase. predicted role: biosynthetic, additional; domains DAO
orf18 (WMP36102.1; 321 aa, + strand): DUF4349 domain-containing protein
orf19 (WMP36103.1; 463 aa, + strand): FAD-dependent oxidoreductase. predicted role: biosynthetic, additional; domains Pyr_redox_2
orf20 (WMP36104.1; 365 aa, - strand): uroporphyrinogen decarboxylase
orf21 (WMP36105.1; 194 aa, + strand): DUF3000 domain-containing protein
orf22 (WMP36106.1; 220 aa, + strand): response regulator transcription factor. predicted role: regulatory

Assembly line
Module 1 on lnzpD (NRPS type1): adenylation selecting alanine [Sequence-based prediction [doi:10.1021/jacs.3c04699]] - PCP
Module 2 on lnzpD (NRPS type1): condensation (LCL) - adenylation selecting phenylalanine [Sequence-based prediction [doi:10.1021/jacs.3c04699]] - N - PCP
Module 3 on lnzpD (NRPS type1): condensation (LCL) - adenylation selecting leucine [Sequence-based prediction [doi:10.1021/jacs.3c04699]] - PCP
Module 4 on lnzpD (NRPS type1): condensation (LCL) - adenylation selecting serine [Sequence-based prediction [doi:10.1021/jacs.3c04699]] - N - PCP
Module 5 on lnzpD (NRPS type1): condensation (LCL) - adenylation selecting L-piperazic acid [Sequence-based prediction [doi:10.1021/jacs.3c04699]] - PCP
Module 6 on lnzpD (NRPS type1): condensation (LCL) - adenylation selecting phenylalanine [Sequence-based prediction [doi:10.1021/jacs.3c04699]] - N - PCP
Module 7 on lnzpD (NRPS type1): condensation (LCL) - adenylation selecting isoleucine [Sequence-based prediction [doi:10.1021/jacs.3c04699]] - PCP
Module 8 on lnzpD (NRPS type1): condensation (LCL) - adenylation selecting alanine [Sequence-based prediction [doi:10.1021/jacs.3c04699]] - N - PCP
Module 9 on lnzpD (NRPS type1): condensation (LCL) - adenylation selecting beta-alanine [Sequence-based prediction [doi:10.1021/jacs.3c04699]] - PCP
Module 10 on lnzpD (NRPS type1): condensation (LCL) - adenylation selecting valine [Sequence-based prediction [doi:10.1021/jacs.3c04699]] - N - PCP

Enzyme order: lnzpA => beta-L-alanine (NCCC(O)=O), LnzpA is an aspartate 1- decarboxylase, which catalyzes the decarboxylation of aspartate to produce β-alanine. [doi:10.1021/jacs.3c04699]
Enzyme order: lnzpC -> lnzpB => L-piperazic acid (O=C(O)[C@H]1NNCCC1), LnzpC and LnzpB are homologous to KtzI and KtzT, respectively. [doi:10.1038/nchembio.2411, doi:10.1002/cbic.201200054]
Enzyme order: lnzpD => Lenziamide A (CN(C([C@@H](NC([C@H](C(C)C)N(C(CCNC([C@@H](N1C)C)=O)=O)C)=O)C)=O)[C@@H](CC2=CC=CC=C2)C(N[C@@H](CC(C)C)C(N(C)[C@@H](CO)C(N3[C@H](C(N([C@H](C(N[C@@H]([C@@H](C)CC)C1=O)=O)CC4=CC=CC=C4)C)=O)CCCN3)=O)=O)=O), Final product is biosynthesized by NRPS LnzpD. [doi:10.1021/jacs.3c04699]

References: doi:10.1021/jacs.3c04699, doi:10.1038/nchembio.2411, doi:10.1002/cbic.201200054